Kinetic measurements of one enzymatic reaction
Rattus norvegicus: L-amino-acid oxidase (EC 1.4.3.2).
  forward direction; rate law Michaelis-Menten; pH 9, 37 °C; concentration(S-Adenosyl-L-homocysteine) 0.005 to 0.033 M, Km(S-Adenosyl-L-homocysteine) 0.025 M, Vmax 6.667e-06 mol s^-1 g^-1
  forward direction; rate law Michaelis-Menten; pH 9, 37 °C; Vmax 3.333e-06 mol s^-1 g^-1, concentration(S-Adenosyl-L-homocysteine) 0.005 to 0.033 M, Km(S-Adenosyl-L-homocysteine) 0.025 M

Reaction: H2O + O2 + S-Adenosyl-L-homocysteine <-> NH3 + H2O2 + 4-Thioadenosyl-2-oxobutyrate (SABIO-RK)
MetaNetX Reaction: MNXR134174